Pathway: hydrogen sulfide biosynthesis
Organism: Acinetobacter baumannii (strain AYE)

Class: Sulfur metabolism

Sub-pathway: sulfite from sulfate
Step 1 of 3: Sulfate adenylyltransferase subunit 2, gene cysD (ABAYE2791), UniProt B0V9N5, EC 2.7.7.4
  sulfate + ATP + H(+) = adenosine 5'-phosphosulfate + diphosphate [RHEA:18133]
  Evidence for the pathway: by sequence model
